DAS1 (SGD:S000003685)
GO-CAM causal activity model. Organism: Saccharomyces cerevisiae S288C.

Annotated activities:
- DAS1 acts in SCF-dependent proteasomal ubiquitin-dependent protein catabolic process [PMID 9635407]
- DAS1 has protein-macromolecule adaptor activity [PMID 10582239]
Other statements:
- DAS1 (contributes to ubiquitin-protein transferase activity) [PMID 9635407]
- DAS1 (part of SCF ubiquitin ligase complex) [PMID 11283612]